Automatic matches of the figure's words to Homo sapiens gene names (unchecked): CBS, QPRT, CDON, PAEP, IDO1, TALDO1, TKT

Caption: Comparison between CRC and normal tissue samples.(A) Differences in the levels of metabolites related to glycolysis, the TCA cycle, or the surrounding pathways between CRC and normal tissue samples. (B) Differences in the levels of metabolites related to nucleotide de novo synthesis or salvage pathways between CRC and normal tissue samples. The values indicate the mean relative levels of metabolites in the CRC or normal tissue samples divided by tissue weight and adjusted for the level of the relevant internal standard. In this figure, the differences in the levels of some metabolites related to glycolysis, the pentose phosphate pathway, the TCA cycle, glutathione biosynthesis, or amino acid pathways between the CRC and normal tissue samples are shown. Adenine, Uracil, Thymine, Hypoxanthine, Hypotaurine, β-Alanine, Taurine, Tryptophan, Glutamine, Glutamic acid, and Putrescine are the results of GC/MS analysis. L-Cystathionine, L-Cysteine, Glycine, L-Ornithine, L-Kynurenine, L-Asparate, L-Asparagine, L-Phenylalanine, L-Serine, L-Threonine, L-Tyrosine, L-Proline, L-Arginine, L-Valine, L-Lysine, L-Leucine, L-Isoleucine, Guanine, Guanosine, Uric acid, Uridine, Adenosine, and Xanthine are the results of LC/MS-based cation analysis. UMP, AMP, Orotic acid, S7P, 6-Phosphogluconic acid, R5P, Ru5P/Xu5P, G1P, G6P, F6P, 2-Phosohogleceric acid, PEP, Pyruvic acid, DHAP, Quinolinic acid, NAD, Malic acid, Oxalic acid, Fumaric acid, and Succinic acid are the results of LC/MS-based anion analysis. The p-values were calculated using the Mann-Whitney U test (*p <0.05; **p <0.01; ***p <0.005). The white and black bars show the results for the normal and CRC tissue samples, respectively. Ketogenic amino acids, glucogenic amino acids, and ketoglucogenic amino acids are indicated in blue, red, and green, respectively. PEP: phosphoenolpyruvic acid, TKT: transketoaldolase, TDLO: transaldolase 1, CDO: cysteine dioxygenase, IDO: indolamine-2,3-dioxygenase, QPRT: quinolinate phosphoribosyltransferase, NAD: nicotinamide adenine dinucleotide, DHAP: dihydroxyacetone phosphate, G1P: glucose 1-phosphate, G3P: glyceraldehyde 3-phosphate, G6P: glucose 6-phosphate, S7P: sedoheptulose 7-phosphate, R5P: ribulose 5-phosphate, Ru5P/Xu5P: xylulose 5-phosphate, PRPP: phosphoribosyl pyrophosphate, F6P: fructose 6-phosphate, HPRT: hypoxanthine-guanine phosphoribosyltransferase, APRT: adenine phosphoribosyltransferase, UMP: uridine monophosphate, TMP: thymine monophosphate, AMP: adenosine monophosphate, ATP: adenosine triphosphate, IMP: inosine monophosphate, XMP: xanthosine monophosphate, R5P: ribulose 5-phosphate.
Paper: GC/MS and LC/MS-based Tissue Metabolomic Analysis Detected Increased Levels of Antioxidant Metabolites in Colorectal Cancer. MEGUMI KIBI, et al. Kobe J Med Sci. 2019;65(1):E19-E27. PMC6668592, F2a
Pathway figure: GC/MS and LC/MS-based Tissue Metabolomic Analysis Detected Increased Levels of Antioxidant Metabolites in Colorectal Cancer
